Methionine Metabolism in Escherichia coli BW2952
Subsystem of iBWG_1329, a genome-scale metabolic model of Escherichia coli BW2952. It holds 14 reactions and 13 genes.

1. S-adenosylhomocysteine nucleosidase, EC 3.2.2.9
   S-Adenosyl-L-homocysteine + H2O → Adenine + S-Ribosyl-L-homocysteine  (cytosol)
   Genes: BWG_RS00810
   Rhea 17806, 17808; KEGG R00194; MetaNetX MNXR95625

2. S-ribosylhomocysteine cleavage enzyme, EC 4.4.1.21
   S-Ribosyl-L-homocysteine → 4,5-dihydroxy-2,3-pentanedione + L-Homocysteine  (cytosol)
   Genes: BWG_RS13420
   Rhea 17754, 17753; KEGG R01291; MetaNetX MNXR104026

3. 4,5-dihydroxy-2,3-pentanedione cyclization (spontaneous)
   4,5-dihydroxy-2,3-pentanedione → (2R,4S)-2-methyl-2,4-dihydroxydihydrofuran-3-one  (cytosol)
   Genes: none (spontaneous)
   Rhea 35157, 35158; MetaNetX MNXR97442

4. (2R,4S)-2-methyl-2,3,3,4-tetrahydroxytetrahydrofuran synthesis (spontaneous)
   H2O + (2R,4S)-2-methyl-2,4-dihydroxydihydrofuran-3-one → (2R,4S)-2-methyl-2,3,3,4-tetrahydroxytetrahydrofuran  (cytosol)
   Genes: none (spontaneous)
   Rhea 35161, 35162; MetaNetX MNXR101756

5. 4,5-dihydroxy-2,3-pentanedione cyclization (spontaneous)
   4,5-dihydroxy-2,3-pentanedione → H2O + 4-hydroxy-5-methyl-3(2H)-furanone  (cytosol)
   Genes: none (spontaneous)
   MetaNetX MNXR97441

6. Methionine synthase, EC 2.1.1.13
   5-Methyltetrahydrofolate + L-Homocysteine → H+ + L-Methionine + 5,6,7,8-Tetrahydrofolate  (cytosol)
   Genes: BWG_RS20335 or BWG_RS19360
   Rhea 11173, 11175; KEGG R00946; MetaNetX MNXR101481

7. Methionine oxidation (spontaneous)
   Hydrogen peroxide + L-Methionine → H2O + L-Methionine Sulfoxide  (cytosol)
   Genes: none (spontaneous)
   MetaNetX MNXR101479

8. L-methionine-S-oxide reductase, EC 1.8.4.14, 1.8.4.13
   L-Methionine Sulfoxide + Reduced thioredoxin → H2O + L-Methionine + Oxidized thioredoxin  (cytosol)
   Genes: (BWG_RS21750 and BWG_RS12925) or (BWG_RS21750 and BWG_RS19110)
   KEGG R02025; MetaNetX MNXR101484

9. Methionine oxidation 2 (spontaneous)
   Hydrogen peroxide + L-Methionine → H2O + L-methionine-R-sulfoxide  (cytosol)
   Genes: none (spontaneous)
   MetaNetX MNXR138590

10. L-methionine-R-sulfoxide reductase, EC 1.8.4.14
   L-methionine-R-sulfoxide + Reduced thioredoxin → H2O + L-Methionine + Oxidized thioredoxin  (cytosol)
   Genes: (BWG_RS08765 and BWG_RS12925) or (BWG_RS08765 and BWG_RS19110)
   KEGG R07608; MetaNetX MNXR138594

11. Methionine adenosyltransferase, EC 2.5.1.6
   ATP + H2O + L-Methionine → S-Adenosyl-L-methionine + Phosphate + Diphosphate  (cytosol)
   Genes: BWG_RS14735
   Rhea 21082, 21081; KEGG R00177; MetaNetX MNXR101407

12. Homoserine O-succinyltransferase, EC 2.3.1.46
   L-Homoserine + Succinyl-CoA → CoA + O-Succinyl-L-homoserine  (cytosol)
   Genes: BWG_RS20305
   Rhea 22010, 22011; KEGG R01777; MetaNetX MNXR100741

13. O-succinylhomoserine lyase (L-cysteine), EC 2.5.1.48
   L-Cysteine + O-Succinyl-L-homoserine → L-Cystathionine + H+ + Succinate  (cytosol)
   Genes: BWG_RS19925
   Rhea 20398, 20399; KEGG R03260; MetaNetX MNXR104380

14. Cystathionine b-lyase, EC 4.4.1.8
   L-Cystathionine + H2O → L-Homocysteine + Ammonium + Pyruvate  (cytosol)
   Genes: BWG_RS07945 or BWG_RS15070
   Rhea 13967, 13965; KEGG R01286; MetaNetX MNXR96469

Genes: BWG_RS00810, BWG_RS07945, BWG_RS15070, BWG_RS20305, BWG_RS08765, BWG_RS12925, BWG_RS19110, BWG_RS14735, BWG_RS20335, BWG_RS19360, BWG_RS21750, BWG_RS13420, BWG_RS19925